ZNF638 (zinc finger protein 638)
Signalling relations curated in SPIKE. Organism: Homo sapiens.

- Upstream: ATR regulates (effect not stated) ZNF638 by phosphorylation. Stokes et al (Comb Lab) [Stokes 2007, PMID 18077418]
- Upstream: ATM regulates (effect not stated) ZNF638 by phosphorylation [Matsuoka 2007, PMID 17525332]
- Interacts with: KRT19 (IP) [PMID 16189514]; KRT15 (IP) [PMID 16189514]; CALCOCO2 (Y2H) [PMID 16189514, 17145710]; HOOK2 (IP) [PMID 16189514]; WWP1 (IP) [PMID 16189514, 16713569]; CCDC85B (Y2H) [PMID 16189514]; KRTAP4-12 (IP) [PMID 16189514, 16713569]; EFEMP2 (IP) [PMID 16189514, 16713569]; YWHAG (Y2H) [PMID 17145710]; KIFBP (IP) [PMID 16189514, 16713569]; SFN [PMID 15778465]; PLSCR1 (IP) [PMID 16189514, 16713569]